Ortholog: funoran endo-alpha-hydrolase
KEGG ortholog K27983
EC: 3.2.1.228

Functional classification
* KEGG Orthology (KO) > Not Included in Pathway or Brite > Unclassified: metabolism > Enzymes with EC numbers
* Enzymes > 3. Hydrolases > 3.2  Glycosylases > 3.2.1  Glycosidases, i.e. enzymes that hydrolyse O- and S-glycosyl compounds > 3.2.1.228  funoran endo-alpha-hydrolase

Cross-references
* CAZy: GH96

References
* Zhang Y et al. The alpha-linkage in funoran and agarose could be hydrolyzed by a GH96 family enzyme: Discovery of the alpha-funoranase. Carbohydr Polym 338:122201 (2024) PMID:38763726
